# 6,8-Dimethyl-6,7,8,9-tetradehydroergoline
KEGG compound C20457

## Properties
* Formula: C16H17N2
* Exact mass: 237.1392
* Mol weight: 237.32

## Reactions
* Agroclavine + NADP+ <=> 6,8-Dimethyl-6,7,8,9-tetradehydroergoline + NADPH + H+ (R10229, EC 1.5.1.46)
* Chanoclavine-I aldehyde + H+ <=> 6,8-Dimethyl-6,7,8,9-tetradehydroergoline + H2O (R12094)

## Pathways
* Indole alkaloid biosynthesis (map00901)
* Biosynthesis of secondary metabolites (map01110)

## Cross-references
* PubChem: 163312194
